MNXR178576: RXN4KF-213.c

Reaction: ent-cassa-12,15-diene-2beta,3beta-diol-11-one = ent-3beta-hydroxy-cassa-12,15-diene-11-one
Not balanced or not checked.
Compounds:
- ent-cassa-12,15-diene-2beta,3beta-diol-11-one (MNXM116118; metacycM:CPD-16676), C20H30O3, charge 0, SMILES C=CC1=CC(=O)[C@@H]2C(CC[C@@H]3C(C)(C)[C@H](O)[C@H](O)C[C@@]23C)[C@@H]1C
- ent-3beta-hydroxy-cassa-12,15-diene-11-one (MNXM116119; metacycM:CPD-16675), C20H30O2, charge 0, SMILES C=CC1=CC(=O)[C@@H]2C(CC[C@@H]3C(C)(C)[C@H](O)CC[C@@]23C)[C@@H]1C

The same reaction in each source database:
- ModelSEED rxn28859 (RXN4KF-213.c): ent-cassa-12,15-diene-3alpha-ol-11-keto = ent-cassa-12,15-diene-2,3alpha-ol-11-keto
